Myeloperoxidase (USAN)
KEGG drug D09643

Efficacy:
  Antibacterial, Antifungal, Antiviral

Comment:
  See myeloperoxidase [EC:1.11.2.2]
  Treatment or prevention of infections caused by bacteria, fungi or viruses.

Cross-references:
  CAS: 9003-99-0
  PubChem: 124490383
  ChEBI: 8027
  » Japanese version   » Back
